Reaction: N-Stearoyl-D-sphingosine (MNXM1369606) + ATP (MNXM3) = Stearoylceramide 1-phosphate (MNXM169133) + ADP (MNXM40333)
Not balanced or not checked.

The same reaction in each source database:
- SABIO-RK: ATP + N-Stearoyl-D-sphingosine = ADP + Stearoylceramide 1-phosphate

Names: ceramide kinase
EC numbers: 2.7.1.138 (ceramide kinase)
Source identifiers: SABIO-RK 13150
MetaNetX MNXR131790
